# pheophorbide a oxygenase
EC 1.14.15.17
Class: Oxidoreductases > Acting on paired donors, with incorporation or reduction of molecular oxygen > With reduced iron-sulfur protein as one donor, and incorporation of one atom of oxygen into the other donor
Systematic name: pheophorbide-a,ferredoxin:oxygen oxidoreductase (biladiene-forming)
Also called: pheide a monooxygenase; pheide a oxygenase; PaO; PAO

Reaction:
pheophorbide a + 2 reduced ferredoxin [iron-sulfur] cluster + 2 H+ + O2 = red chlorophyll catabolite + 2 oxidized ferredoxin [iron-sulfur] cluster (overall reaction)
(1a) pheophorbide a + 2 reduced ferredoxin [iron-sulfur] cluster + 2 H+ + O2 = epoxypheophorbide a + 2 oxidized ferredoxin [iron-sulfur] cluster + H2O
(1b) epoxypheophorbide a + H2O = red chlorophyll catabolite (spontaneous)

Reactions in KEGG:
Pheophorbide a + 2 Reduced ferredoxin + 2 H+ + Oxygen <=> Red chlorophyll catabolite + 2 Oxidized ferredoxin (R08921)
Pheophorbide a + 2 Reduced ferredoxin + 2 H+ + Oxygen <=> Epoxypheophorbide a + 2 Oxidized ferredoxin + H2O (R11227)
Epoxypheophorbide a + H2O <=> Red chlorophyll catabolite (R11228)

Substrates:
pheophorbide a; reduced ferredoxin [iron-sulfur] cluster; H+; O2; epoxypheophorbide a; H2O

Products:
red chlorophyll catabolite; oxidized ferredoxin [iron-sulfur] cluster; epoxypheophorbide a; H2O

Pathways:
Porphyrin metabolism (map00860)
Biosynthesis of secondary metabolites (map01110)

Comment:
This enzyme catalyses a key reaction in chlorophyll degradation, which occurs during leaf senescence and fruit ripening in higher plants. The enzyme from Arabidopsis contains a Rieske-type iron-sulfur cluster [2] and requires reduced ferredoxin, which is generated either by NADPH through the pentose-phosphate pathway or by the action of photosystem I [4]. While still attached to this enzyme, the product is rapidly converted into primary fluorescent chlorophyll catabolite by the action of EC 1.3.7.12, red chlorophyll catabolite reductase [2,6]. Pheophorbide b acts as an inhibitor. In 18O2 labelling experiments, only the aldehyde oxygen is labelled, suggesting that the other oxygen atom may originate from H2O [1].

Orthologs:
pheophorbide a oxygenase (PAO, ACD1, K13071): Arabidopsis ACD1

History:
EC 1.14.15.17 created 2007 as EC 1.14.12.20, transferred 2016 to EC 1.14.15.17

References:
Hortensteiner S et al. The key step in chlorophyll breakdown in higher plants. Cleavage of pheophorbide a macrocycle by a monooxygenase. J Biol Chem 273:15335-9 (1998) PMID:9624113
Pruzinska A et al. Chlorophyll breakdown: pheophorbide a oxygenase is a Rieske-type iron-sulfur protein, encoded by the accelerated cell death 1 gene. Proc Natl Acad Sci U S A 100:15259-64 (2003) PMID:14657372
Chung DW et al. The role of pheophorbide a oxygenase expression and activity in the canola green seed problem. Plant Physiol 142:88-97 (2006) PMID:16844830
Rodoni S et al. Chlorophyll Breakdown in Senescent Chloroplasts (Cleavage of Pheophorbide a in Two Enzymic Steps). Plant Physiol 115:669-676 (1997) PMID:12223835
Hortensteiner S. Chlorophyll degradation during senescence. Annu Rev Plant Biol 57:55-77 (2006) PMID:16669755
Pruzinska A et al. In vivo participation of red chlorophyll catabolite reductase in chlorophyll breakdown. Plant Cell 19:369-87 (2007) PMID:17237353
